Regulon: CopR regulon
Organism: Leuconostoc mesenteroides subsp. mesenteroides ATCC 8293
Source: RegPrecise 3
Regulator type: Transcription factor
Regulation mode: repressor
Size: 2 genes in 1 operons
Method: comparative genomics reconstruction; positions are relative to the first gene's start codon
Biological process: Copper homeostasis
Effector: Copper ion, (Cu2+)
Regulator family: CopY
Regulator locus tag: LEUM_0049
Regulog: CopR - Lactobacillaceae

Regulated operons:
- copR-copB. Site: TAGTTTACAGTTGTAGACTA at -25 (score 5.9). Genes: copR (LEUM_0049): Copper transport transcriptional regulator CopR, CopY family; copB (LEUM_0048): Copper-translocating P-type ATPase (EC 3.6.3.4).
